Increase, DNA damage leads to Decreased spermatogenesis
Key event relationship 2622, AOP-Wiki
Upstream event: Increase, DNA damage
Downstream event: Decreased spermatogenesis

Part of:
- Ionizing radiation leads to reduced reproduction in Eisenia fetida via reduced spermatogenesis and cocoon hatchability (AOP 444)